Receptor: NCR2
Organism: Homo sapiens
Protein name: Natural cytotoxicity triggering receptor 2

Ligands in cell-cell communication lists:
KMT2E (Histone reader KMT2E): listed by ConnectomeDB2025, ICELLNET v2, LIANA consensus, connectomeDB2020; secreted ligand; PMID 23958951
PCNA (DNA sliding clamp PCNA): listed by ConnectomeDB2025, LIANA consensus, connectomeDB2020; secreted ligand; PMID 22021614
NID1 (Nidogen-1): listed by ConnectomeDB2025; PMID 30228939
PRLR (Prolactin receptor): listed by Cellinker (via LIANA)